Reaction: Orotate + Hexacyanoferrate(III) + Reduced DHOD <-> Hexacyanoferrate(II) + Oxidized DHOD-orotate complex (SABIO-RK)

Escherichia coli: dihydroorotate dehydrogenase (quinone) (EC 1.3.5.2), pyrD (P0A7E1). Source: Insight into the chemistry of flavin reduction and oxidation in Escherichia coli dihydroorotate dehydrogenase obtained by rapid reaction studies (PMID 11284694).
  - Reduced DHOD + Hexacyanoferrate(III) + Orotate => Oxidized DHOD-orotate complex + Hexacyanoferrate(II); cofactor Riboflavin-5-phosphate